Pathway: coenzyme F420 biosynthesis
Organism: Natronomonas pharaonis (strain ATCC 35678 / DSM 2160 / CIP 103997 / JCM 8858 / NBRC 14720 / NCIMB 2260 / Gabara) (Halobacterium pharaonis)

Class: Cofactor biosynthesis

Member: 2-phospho-L-lactate guanylyltransferase, gene cofC (NP_2400A), UniProt Q3IRF2, EC 2.7.7.68
  (2S)-2-phospholactate + GTP + H(+) = (2S)-lactyl-2-diphospho-5'-guanosine + diphosphate [RHEA:63424]
  Evidence for the pathway: by sequence model
Member: 2-phospho-L-lactate transferase, gene cofD (NP_2028A), UniProt Q3IRY6, EC 2.7.8.28
  (2S)-lactyl-2-diphospho-5'-guanosine + 7,8-didemethyl-8-hydroxy-5-deazariboflavin = oxidized coenzyme F420-0 + GMP + H(+) [RHEA:63444]
  Cofactors: Mg(2+)
  Function: Catalyzes the transfer of the 2-phospholactate moiety from (2S)-lactyl-2-diphospho-5'-guanosine to 7,8-didemethyl-8-hydroxy-5-deazariboflavin (FO) with the formation of oxidized coenzyme F420-0 and GMP.
  Evidence for the pathway: by sequence model
Member: Coenzyme F420:L-glutamate ligase, gene cofE (NP_1054A), UniProt Q3ITB6, EC 6.3.2.31, 6.3.2.34
  oxidized coenzyme F420-0 + GTP + L-glutamate = oxidized coenzyme F420-1 + GDP + phosphate + H(+) [RHEA:30555]
  oxidized coenzyme F420-1 + GTP + L-glutamate = oxidized coenzyme F420-2 + GDP + phosphate + H(+) [RHEA:30523]
  Cofactors: Mg(2+), Mn(2+), K(+)
  Evidence for the pathway: by sequence model
